Reaction: 2 Electron-transferring flavoprotein + Benzylsuccinyl-CoA <-> 2 Reduced electron-transferring flavoprotein + E-Phenylitaconyl-CoA (SABIO-RK)
Pathways: Degradation of aromatic compounds; Metabolic pathways; Microbial metabolism in diverse environments; Toluene degradation
KEGG Reaction: R05584